gentamicin biosynthetic gene cluster from Micromonospora echinospora (MIBiG BGC0000697)

Organism: Micromonospora echinospora (NCBI taxon 1877)
Biosynthetic class: saccharide
Locus: AY524043.1
Annotation: completeness unknown, quality questionable, entry retired (Duplicate of BGC0000696).

Compounds
- gentamicin: C19H39N5O7, 449.2849 Da; SMILES C[C@@]1(CO[C@@H]([C@@H]([C@H]1NC)O)O[C@H]2[C@@H](C[C@@H]([C@H]([C@@H]2O)O[C@@H]3[C@@H](CC[C@H](O3)CN)N)N)N)O; database ids pubchem:72396

References: PMID 15376556

See also: BGC0000696